Organism: Homo sapiens

Complexes listed under this subunit:
- [this subunit] x4 [PDB; PDB:1tu4]
- [this subunit] x5, RABEP1 x5 [PDB; PDB:1tu3]
- [this subunit], BECN1, PIK3C3, PIK3R4, UVRAG [PDB; PDB:7bl1]
- RAB5-EEA1 complex: [this subunit] x2, EEA1 x2 [CORUM, Compleat, PDB; PMID 15782196; PDB:3mjh]
- Early Endosome: CHEBI:17283, RAB4A, [this subunit], RAB10, RAB14, EEA1, RBSN, RAB21, RAB22A [SIGNOR]
- Class C VPS/HOPS complex: [this subunit], EEA1, VPS39, VPS16, VPS11, VPS18 [CORUM, Compleat; PMID 16143105]
- RAB5-RABAPTIN5–RABEX5 complex: [this subunit] x2, RABEP1 x4, RABGEF1 x2 [CORUM, PDB; PMID 9323142; PDB:4q9u]

Subunit: RAB5A